Organism: Homo sapiens

Regulation collected from pathway and interaction resources:
PIM2 (Serine/threonine-protein kinase pim-2) acts on [this gene product] [HPRD, PhosphoPoint, SPIKE; PMID 16189514, 16713569]
AR (Androgen receptor) regulates transcription of [this gene product] [HTRIdb; PMID 20610535]
Transcription factors without a cited paper, each regulates transcription of [this gene product]: E2F4 [PAZAR, RegNetwork, TRED, DoRothEA confidence A]
Binding partners, no direction known: ASCC2 [HPRD, SPIKE; PMID 16169070]; LNX1 [HPRD, SPIKE; PMID 16189514, 16713569]; NADSYN1 [HPRD, HuRI, IntAct, SPIKE; PMID 16189514, 31515488, 32296183]; NIF3L1 [HPRD, SPIKE; PMID 16189514, 16713569]; NUDT18 [HPRD, SPIKE; PMID 16189514, 17145710]; SDCBP [HuRI, IntAct; PMID 25416956, 32296183]; SLC27A6 [HPRD, SPIKE; PMID 16169070]; SPG21 [HPRD, HuRI, IntAct, SPIKE; PMID 16189514, 25416956, 31515488, 32296183]

Intercellular roles and location: intracellular

Target: CUTC
Identifier: Q9NTM9
Protein name: Copper homeostasis protein cutC homolog